palmaenone biosynthetic gene cluster (FunBGCs FBGC00514)

Organism: Lachnum palmae NBRC 106495
Core enzymes: none

Genes, in cluster order
- ploN (BBL33421.1; 541 aa, +): FAD-dependent halogenase PloN

References: PMID 31298454, doi:10.1002/cbic.201900404